MNXR176049: digalacturonate lyase

Reaction: beta-D-galacturonate (MNXM1106181) + 5-dehydro-4-deoxy-D-glucuronate (MNXM729033) = alpha-D-GalpA-(1->4)-alpha-D-GalpA(2-) (MNXM50671)
Mass and charge balanced.
Compounds:
- beta-D-galacturonate (MNXM1106181; chebi:85312), C6H9O7, charge -1, SMILES O=C([O-])[C@H]1O[C@@H](O)[C@H](O)[C@@H](O)[C@H]1O
- 5-dehydro-4-deoxy-D-glucuronate (MNXM729033; chebi:17117), C6H7O6, charge -1, SMILES O=C[C@H](O)[C@@H](O)CC(=O)C(=O)[O-]
- alpha-D-GalpA-(1->4)-alpha-D-GalpA(2-) (MNXM50671; chebi:39473), C12H16O13, charge -2, SMILES O=C([O-])[C@H]1O[C@H](O[C@@H]2[C@H](O)[C@@H](O)[C@@H](O)O[C@@H]2C(=O)[O-])[C@H](O)[C@@H](O)[C@H]1O
EC numbers: 4.2.2.-

The same reaction in each source database:
- ModelSEED rxn21843 (digalacturonate lyase; RXN-11459.c): Digalacturonate = D-Galacturonate + 5-keto-4-deoxyuronate
